KIR2DL4: innate immunity interactions
Curated in InnateDB. Organism: Homo sapiens.

- ATF1 interacts with KIR2DL4 (physical association; KIR2DL4 dna). electrophoretic mobility supershift assay, natural killer cell, acute lymphoblastic leukemia cell line, PMID 22467658
- CREB1 interacts with KIR2DL4 (physical association; KIR2DL4 dna). electrophoretic mobility supershift assay, natural killer cell, acute lymphoblastic leukemia cell line, PMID 22467658
- Complex of 3 interactors (physical association). anti tag coimmunoprecipitation, B cell, Burkitt lymphoma cell line, PMID 18292514; anti bait coimmunoprecipitation, natural killer cell, PMID 15778339
- Complex of 3 interactors (physical association). chromatin immunoprecipitation assay, mononuclear cell, peripheral blood, PMID 18945643
- Complex of 3 interactors (physical association). pull down, lymphocyte, chronic myeloid leukemia cell line, PMID 16487070
- Complex of 3 interactors (physical association). two hybrid, PMID 21270397; anti bait coimmunoprecipitation, epithelial cell, embryonic kidney cell line, PMID 21270397; affinity chromatography technology, PMID 21270397
- Complex of 3 interactors (physical association). unspecified method, PMID 15778373; electrophoretic mobility supershift assay, natural killer cell, peripheral blood mononuclear cell, PMID 15778373; electrophoretic mobility supershift assay, natural killer cell, acute lymphoblastic leukemia cell line, PMID 22467658
- Complex of 3 interactors (physical association; ETS1 dna). chromatin immunoprecipitation assay, mononuclear cell, peripheral blood, PMID 18945643; chromatin immunoprecipitation assay, natural killer cell, lymphoma cell line, PMID 22467658
- Complex of 3 interactors (physical association; KIR2DL4 dna). chromatin immunoprecipitation assay, mononuclear cell, peripheral blood, PMID 18945643; chromatin immunoprecipitation assay, natural killer cell, lymphoma cell line, PMID 22467658
- Complex of 3 interactors (physical association; KIR2DL4 dna). unspecified method, PMID 15778373; electrophoretic mobility supershift assay, natural killer cell, peripheral blood mononuclear cell, PMID 15778373; electrophoretic mobility supershift assay, natural killer cell, acute lymphoblastic leukemia cell line, PMID 22467658
- KIR2DL4 interacts with EGR1 (physical association; KIR2DL4 dna). chromatin immunoprecipitation assay, prostate cancer cell line, PMID 19032775
- RUNX2 interacts with KIR2DL4 (physical association; KIR2DL4 dna). electrophoretic mobility supershift assay, natural killer cell, acute lymphoblastic leukemia cell line, PMID 22467658